Organism: Shewanella baltica (strain OS155 / ATCC BAA-1091)

Sub-pathway: L-seryl-tRNA(Sec) from L-serine and tRNA(Sec)
Step 1 of 1: Serine--tRNA ligase, gene serS (Sbal_2160), UniProt A3D4J4, EC 6.1.1.11
  tRNA(Ser) + L-serine + ATP = L-seryl-tRNA(Ser) + AMP + diphosphate + H(+) [RHEA:12292]
  tRNA(Sec) + L-serine + ATP = L-seryl-tRNA(Sec) + AMP + diphosphate + H(+) [RHEA:42580]
  Location: Cytoplasm
  Evidence for the pathway: by sequence model

Pathway: selenocysteinyl-tRNA(Sec) biosynthesis (aminoacyl-trna biosynthesis) in Shewanella baltica (strain OS155 / ATCC BAA-1091).
